Pathway: L-phenylalanine biosynthesis
Organism: Haemophilus influenzae (strain ATCC 51907 / DSM 11121 / KW20 / Rd)

Class: Amino-acid biosynthesis

Sub-pathway: phenylpyruvate from prephenate
Step 1 of 1: Bifunctional chorismate mutase/prephenate dehydratase, gene pheA (HI_1145), UniProt P43900, EC 5.4.99.5, 4.2.1.51
  chorismate = prephenate [RHEA:13897]
  prephenate + H(+) = 3-phenylpyruvate + CO2 + H2O [RHEA:21648]
  Location: Cytoplasm
  Evidence for the pathway: by similarity
